Automatic matches of the figure's words to Homo sapiens gene names (unchecked): SOCS3, USP18, SOCS1, IRF2

Caption: The model structure is represented by a process diagram displayed according to Systems Biology Graphical Notation (Le Novere et al, ). Negative regulators are depicted in red. c: cytoplasm, n: nucleus, dim: dimer, rec: receptor, a: active, OccGASbs: occupied binding sites containing gamma‐activated sequence, OccGASbs + OccISREbs: occupied binding sites containing gamma‐activated sequence and interferon‐stimulated response element.
Paper: Disentangling molecular mechanisms regulating sensitization of interferon alpha signal transduction. Frédérique Kok, et al. Mol Syst Biol. 2020 Jul;16(7):e8955. PMC7373899, F2
Pathway figure: Disentangling molecular mechanisms regulating sensitization of interferon alpha signal transduction
